MNXR185556: reaction in the MetaNetX namespace

Reaction: 4-(2-aminopropyl)phenol (MNXM151184) + L-ascorbate (MNXM727871) + O2 (MNXM735438) = 4-hydroxynorephedrine (MNXM818877) + H2O (WATER)
Not balanced or not checked.
Compounds:
- 4-(2-aminopropyl)phenol (MNXM151184; chebi:103855), C9H13NO, charge 0, SMILES CC(N)CC1=CC=C(O)C=C1
- L-ascorbate (MNXM727871; chebi:38290), C6H7O6, charge -1, SMILES O=C1O[C@H]([C@@H](O)CO)C([O-])=C1O
- O2 (MNXM735438; chebi:15379), O2, charge 0, SMILES O=O
- 4-hydroxynorephedrine (MNXM818877; metacycM:CPD-20955), C9H14NO2, charge 1, SMILES CC([NH3+])[C@H](O)C1=CC=C(O)C=C1
- H2O (WATER; mnx:WATER), H2O, charge 0, SMILES [H]O[H]

The same reaction in each source database:
- ModelSEED rxn44131: O2 + L-Ascorbate + H+ + 4-hydroxyamphetamine = H2O + 4-hydroxynorephedrine
